Relations of Homo sapiens CASK in Comparative Toxicogenomics Database, through Pathway Commons
This database curates links between chemicals and genes. Its gene-to-gene pairs are inferred by rule, often only because both genes are linked to the same chemical, so the cited papers may not show a direct effect.

CASK has its expression controlled by EGF [PMID 24758408]; FGF2 [PMID 37664457].
CASK has its state changed by AQP7 [PMID 11972053, 32406909]; AQP9 [PMID 11972053, 19341753, 32406909]; AS3MT [PMID 28537708, 32406909]; CTSL [PMID 23968587, 32406909]; GSTO1 [PMID 16930657, 32406909]; PNP [PMID 12928150, 19248796, 32406909]; SLCO1B1 [PMID 16479312, 32406909].
CASK is affected by 17beta-estradiol [PMID 24758408]; 4,4'-sulfonyldiphenol [PMID 31601247, 34186270]; 4-hydroxynon-2-enal [PMID 12419474]; Aflatoxin B2 alpha [PMID 30157460]; Arsenic Trioxide [PMID 20458559]; FR900359 [PMID 37730182]; N(alpha)-methyl-L-tryptophan [PMID 31054353]; aflatoxin B1 [PMID 20106945, 27153756, 30157460]; aristolochic acid A [PMID 33212167]; arsenite(3-) [PMID 32406909]; atrazine [PMID 22378314]; benzo[a]pyrene [PMID 19770486, 20064835, 20106945, 21632981, 27901495, 30157460]; benzo[e]pyrene [PMID 30157460]; bisphenol A [PMID 31601247, 34186270]; butanal [PMID 26079696]; calcitriol [PMID 16002434]; cisplatin [PMID 27392435]; cyclosporin A [PMID 20106945]; deguelin [PMID 33512557]; diethylstilbestrol [PMID 36621641]; ethyl methanesulfonate [PMID 23649840]; gallic acid [PMID 34408198]; geldanamycin [PMID 26705709]; gold molecular entity [PMID 34973136]; hydrogen peroxide [PMID 12419474].
CASK is affected by ivermectin [PMID 32959892]; lead(0) [PMID 19921347]; methapyrilene [PMID 30157460]; methyl methanesulfonate [PMID 23649840]; nickel sulfate [PMID 22714537]; ozone [PMID 35430440]; potassium chromate [PMID 22714537]; sodium arsenite [PMID 28595984, 34032870]; sunitinib [PMID 31533062]; tert-butyl hydroperoxide [PMID 12419474]; testosterone [PMID 33359661]; torcetrapib [PMID 23228038]; valproic acid [PMID 23179753, 29154799].
CASK is in a complex with G3BP1.